Regulon: NmlR regulon
Organism: Streptococcus mutans UA159
Source: RegPrecise 3
Regulator type: Transcription factor
Regulation mode: activator
Size: 4 genes in 2 operons
Method: comparative genomics reconstruction; positions are relative to the first gene's start codon
Biological process: Carbonyl stress response
Effector: Methylglyoxal; Formaldehyde; Nitric oxide
Regulator family: MerR
Regulator locus tag: SMU.677
Regulog: NmlR - Streptococcaceae

Regulated operons:
- nmlR-adhY-adhY. Site: ACTTGACTTGAAGTAGACT at -66 (score 6.6). Genes: nmlR (SMU.677): Carbonyl stress response transcriptional regulator, MerR family; adhY (SMU.678): Predicted aldo/keto reductase; adhY (SMU.679): Predicted aldo/keto reductase.
- adhC. Site: ACTTGACTTAGAGTCCACT at -61 (score 6.4). Genes: adhC (SMU.1867c): Alcohol dehydrogenase, zinc-containing (EC 1.1.1.1).
